small nucleolar RNA SNORA21
KEGG ortholog K14909
Symbol: SNORA21, ACA21

## Genes in model organisms
- Homo sapiens (human): SNORA21B, SNORA21
- Mus musculus (house mouse): Snora21, Gm23795
- Caenorhabditis elegans (nematode): C16A3.11
- Rattus norvegicus (rat): Snora21
